DLL1 (delta like canonical Notch ligand 1)
Homo sapiens, OmniPath curated transcription factor targets

Targets, with the resources that list them (1):
- CCN2 (cellular communication network factor 2): PAZAR; PMID 21473864
